EC 2.4.2.3: uridine phosphorylase (BRENDA) (part 4 of 4)
Reaction: uridine + phosphate = Uracil + alpha-D-ribose 1-phosphate

Eistrikh-Heller, P.; Rubinsky, S.; Prokofev, I.; Gabdulkhakov, A.; Mironov, A.; Lashkov, A. X-ray structure and molecular dynamics study of uridine phosphorylase from Vibrio cholerae in complex with 2,2-anhydrouridine (2020), Crystallogr. Rep., 65, 269-277 .
Organisms: Vibrio cholerae
Natural substrates and products: uridine + phosphate <=> uracil + alpha-D-ribose 1-phosphate
Inhibitors (-): 2,2'-anhydrouridine (high-resolution three-dimensional structure of uridine phosphorylase from in complex with the competitive inhibitor determined by X-ray diffraction (PDB ID 6RCA), detailed binding structure analysis, overview. The binding of the inhibitor at the active site of the protein is energetically more favorable than the binding of the native substrate uridine. The inhibitor molecules are located in all six active sites of the hexameric UPh molecule. Effect of 2,2'-anhydrouridine binding on the conformation of structurally functional elements of VchUPh)
Function: enzyme structure modeling, molecular dynamics simulation, overview. Calculation of the protein-ligand binding free energy
Crystal structure: purified enzyme in complex with 2,2-anhydrouridine, X-ray diffraction structure determination and analysis at 1.34 A resolution, molecular replacement method using the structure of VchUPh in complex with 6-methyluracil (PDB ID 4K6O) as the starting model, from which all ligands, including enzyme-bound water molecules, are removed. The inhibitor molecules are located in all six active sites of the hexameric UPh molecule
Names used: VchUPh

Guan, Y.; Bhandari, A.; Zhang, X.; Wang, O. Uridine phosphorylase 1 associates to biological and clinical significance in thyroid carcinoma cell lines (2019), J. Cell. Mol. Med., 23, 7438-7448 .
Organisms: Homo sapiens
Protein: UPP1 (Q16831)
Natural substrates and products: uridine + phosphate <=> uracil + alpha-D-ribose 1-phosphate
Inhibitors (-): 5-benzylacyclouridine (BAU)
Function: malfunction (significant upregulation of UPP1 in thyroid cancer tissues compared with normal thyroid tissues is significantly correlated with lymph node metastasis, tumour stage and tumour size. In the cell, reduced UPP1 expression significantly suppresses the migration, invasion and proliferation. Downregulation of UPP1 gene expression in TPC and BCPAP cells inhibits invasion and induces apoptosis in the thyroid cancer cells. Impact of UPP1 silencing on 5-fluorouracil (5-FU) chemo sensitivity in thyroid cancer cell lines); physiological function (enzyme UPP1 plays an essential role in pyrimidine salvage and regulation of uridine homeostasis. It plays a vital role in the stimulation of pyrimidine nucleoside analogues. UPP1 expression effects on 5-fluorouracil regulates epithelial-mesenchymal transition pathway. UPP1 acts as a crucial oncogene in thyroid cancer regulating epithelial-mesenchymal transition. Upregulation of UPP1 increases lymph node metastasis risk)
Expression: down-regulated (UPP1 expression is significantly downregulated in thyroid cancer)
Source tissue: B-CPAP cell; thyroid cancer cell (UPP1 expression is significantly downregulated in thyroid cancer); TPC-1 cell
Variants: enzyme UPP1 knockdown by siRNA
Subunits: homodimer
Cloning: gene UPP1, quantitative real-time quantitative PCR enzyme expression analysis
Application: diagnostics (upregulation of UPP1 increases lymph node metastasis risk and is useful as diagnostic, prognostic, and predictive biomarker in thyroid cancer)
Names used: UPase; UPP1; uridine phosphorylase 1

Yang, C.; Li, J.; Huang, Z.; Zhang, X.; Gao, X.; Zhu, C.; Morris, P.F.; Zhang, X. Structural and catalytic analysis of two diverse uridine phosphorylases in Phytophthora capsici (2020), Sci. Rep., 10, 9051 .
Organisms: no activity in Albugo spp., no activity in Aphanomyces spp., no activity in Bremia lactuca, no activity in Hyaloperonospora arabidopsidis, no activity in Saprolegnia spp., Phytophthora capsici, Phytophthora capsici LT1534
Protein: A0A410UCT3, A0A6G6VYG7 [Phytophthora capsici, Phytophthora capsici LT1534]
Reaction and mechanism: uridine + phosphate = uracil + alpha-D-ribose 1-phosphate (mutational analysis supports for the push-pull model of catalysis, proposed catalytic mechanism of PcUP1, modeling, overview. Deprotonation of phosphate by Arg104, increases the negative charge on the phosphate oxygen, leading to repulsion between the electrons of phosphate oxygen and electron pairs of the endocylic ribosyl oxygen and the formation of an intermediate oxocarbenium ion. At the same time, the Gln206, Arg208 and Arg264-N1 hydrogen network-bond pulls electrons from the glycosidic bond onto the pyrimidine ring. These two actions work in concert to weaken the glycosidic bond. Arg39 pivots, to physically push the phosphate closer to the ribose moiety. After glycosidic bond cleavage, ribose-1-phosphate dissociates from the active pocket, and then an active water reprotonates the negatively charged purine. The final step is to release the neutral purine base) [Phytophthora capsici]
Natural substrates and products: uridine + phosphate <=> uracil + alpha-D-ribose 1-phosphate [Phytophthora capsici, Phytophthora capsici LT1534]
Metals and ions: enzyme UP1 has a potential metal binding site but contains no metal ions [Phytophthora capsici]
KM: kinetic analysis of UP1 is not consistent with a strong effect of substrate cooperativity [Phytophthora capsici]; kinetic analysis of UP2 is not consistent with a strong effect of substrate cooperativity [Phytophthora capsici]; 6.96 mM for uridine (pH and temperature not specified in the publication) [Phytophthora capsici]; 7.55 mM for uridine (pH and temperature not specified in the publication) [Phytophthora capsici]
kcat: 982 s-1 for uridine (pH and temperature not specified in the publication) [Phytophthora capsici]; 1188 s-1 for uridine (pH and temperature not specified in the publication) [Phytophthora capsici]
kcat/KM: 141.1 mM-1 s-1 for uridine (pH and temperature not specified in the publication) [Phytophthora capsici]; 157.4 mM-1 s-1 for uridine (pH and temperature not specified in the publication) [Phytophthora capsici]
Function: evolution (phylogenetic analysis of UPs in oomycetes) [Phytophthora capsici]; metabolism (uridine phosphorylase (UP) is a key enzyme of pyrimidine salvage pathways that enables the recycling of endogenous or exogenous-supplied pyrimidines and plays an important intracellular metabolic role) [Phytophthora capsici]; strict conservation of UP1 key residues in the binding pocket, structure analysis of PcUP1 with bound ligands, active site structure and substrate binding, overview [Phytophthora capsici]
Expression: up-regulated (PcUP1 is upregulated 300fold within 90 min after infection of pepper leaves) [Phytophthora capsici]; up-regulated (PcUP2 is upregulated 500fold within 90 min after infection of pepper leaves) [Phytophthora capsici]
Variants: E237K (site-directed mutagenesis, the mutant enzyme shows reduced activity compared to the wild-type enzyme) [Phytophthora capsici]; E248K (site-directed mutagenesis, almost inactive mutant enzyme) [Phytophthora capsici]; F202A (site-directed mutagenesis, the mutant enzyme shows reduced activity compared to the wild-type enzyme) [Phytophthora capsici]; F211A (site-directed mutagenesis, the mutant enzyme shows reduced activity compared to the wild-type enzyme) [Phytophthora capsici]; H19D (site-directed mutagenesis, the mutant enzyme shows reduced activity compared to the wild-type enzyme) [Phytophthora capsici]; H32D (site-directed mutagenesis, the mutant enzyme shows reduced activity compared to the wild-type enzyme) [Phytophthora capsici]; Q206L (site-directed mutagenesis, the mutant enzyme shows reduced activity compared to the wild-type enzyme) [Phytophthora capsici]; Q215L (site-directed mutagenesis, the mutant enzyme shows highly reduced activity compared to the wild-type enzyme) [Phytophthora capsici]; R104E (site-directed mutagenesis, the mutant enzyme shows reduced activity compared to the wild-type enzyme) [Phytophthora capsici]; R137E (site-directed mutagenesis, the mutant enzyme shows reduced activity compared to the wild-type enzyme) [Phytophthora capsici]; R208D (site-directed mutagenesis, the mutant enzyme shows reduced activity compared to the wild-type enzyme) [Phytophthora capsici]; R217D (site-directed mutagenesis, inactive mutant) [Phytophthora capsici]; R264E (site-directed mutagenesis, the mutant enzyme shows reduced activity compared to the wild-type enzyme) [Phytophthora capsici]; R273E (site-directed mutagenesis, the mutant enzyme shows highly reduced activity compared to the wild-type enzyme) [Phytophthora capsici]; R39E (site-directed mutagenesis, the mutant enzyme shows reduced activity compared to the wild-type enzyme) [Phytophthora capsici]; R59E (site-directed mutagenesis, the mutant enzyme shows reduced activity compared to the wild-type enzyme) [Phytophthora capsici]; R63E (site-directed mutagenesis, the mutant enzyme shows highly reduced activity compared to the wild-type enzyme) [Phytophthora capsici]; R93E (site-directed mutagenesis, the mutant enzyme shows reduced activity compared to the wild-type enzyme) [Phytophthora capsici]; T107A (site-directed mutagenesis, the mutant enzyme shows reduced activity compared to the wild-type enzyme) [Phytophthora capsici]; T140A (site-directed mutagenesis, the mutant enzyme shows reduced activity compared to the wild-type enzyme) [Phytophthora capsici]
Subunits: homodimer (although the homodimer's conformation of PcUP1 is equivalent to the dimer unit in the typical NP-I subfamily, it is not possible to assemble three PcUP1 dimers into the canonical hexamer as a result of a 16-amino-acid insertion in the sequence of PcUP1. This Phytophthora capsici-specific insert creates an additional secondary structural element, that protrudes into the space that would be occupied by the neighboring dimer of the canonical NP-1 hexamer, thus sterically blocking trimerization of the dimers. Trypanosoma brucei TbUP and human HsUPP1 also harbor hexamer-blocking insertions. The strictly ear-shaped conserved catalytic pocket with positive charge of PcUP1 is located on the monomer-monomer hydrophobic interface) [Phytophthora capsici]
pH optimum: 7.5 (assay at) [Phytophthora capsici]
Temperature optimum: 25 °C (assay at) [Phytophthora capsici]
Crystal structure: purified recombinant PcUP1 ligand-free and in complex with uracil/ribose-1-phosphate, 2'-deoxyuridine/phosphate or thymidine/phosphate, sitting drop vapor diffusion method, mixing of 0.001 ml of SeMet-PcUP1 as well as native PcUP1 protein at 10 mg/ml with 0.001 ml of reservoir ssolution containing 0.1 M HEPES sodium, pH 7.5, 0.8 M NaH2PO4, and 0.8 M KH2PO4, and equilibration against 0.150 ml of reservoir solution at 10°C. Crystallization of SeMet-PcUP1 and PcUP1 is completed within 5 and 3 days respectively. The PcUP1 crystals in complex with ligands are obtained by soaking crystals with mother liquor containing 10 mM each compound for 24 h, X-ray diffraction structure determination and analysis at 1.57-2.0 A resolution, molecular replacement [Phytophthora capsici]
Cloning: gene up1, DNA and amino acid sequence determination and analysis, sequence comparisons and phylogenetic analysis and tree, quantitative real-time RT-PCR expression analysis, recombinant expression of His-tagged wild-type and mutant enzymes in Escherichia coli strain BL21trxB(DE3) [Phytophthora capsici]; gene up2, DNA and amino acid sequence determination and analysis, sequence comparisons and phylogenetic analysis and tree, quantitative real-time RT-PCR expression analysis, recombinant expression of His-tagged wild-type and mutant enzymes in Escherichia coli strain BL21trxB(DE3) [Phytophthora capsici]
Purification: recombinant His-tagged wild-type and mutant enzymes from Escherichia coli strain BL21trxB(DE3) by nickel affinity chromatography and gel filtration [Phytophthora capsici]
Names used: PcUP1 [Phytophthora capsici]; PcUP2 [Phytophthora capsici]; UP1 [Phytophthora capsici]; UP2 [Phytophthora capsici]

Antipov, A.; Okorokova, N.; Mordkovich, N.; Safonova, T.; Veiko, V. Role of phosphate-coordinating arginine residues in the thermal stability of uridine phosphorylase from Shewanella oneidensis MR-1 (2024), Biochimie, 225, 19-25.
Organisms: Shewanella oneidensis
Protein: udp (Q8E9X9)
Natural substrates and products: uridine + phosphate -> uracil + alpha-D-ribose 1-phosphate
KM: 5 mM for phosphate (wild type enzyme, at pH 8.0 and 40°C); 8 mM for phosphate (mutant enzyme R176K, at pH 8.0 and 40°C); 10.3 mM for phosphate (mutant enzyme R176A, at pH 8.0 and 40°C); 15 mM for phosphate (mutant enzyme R89K, at pH 8.0 and 40°C)
kcat: 128 s-1 for phosphate (mutant enzyme R89K, at pH 8.0 and 40°C); 280 s-1 for phosphate (mutant enzyme R176K, at pH 8.0 and 40°C); 330 s-1 for phosphate (wild type enzyme, at pH 8.0 and 40°C); 809 s-1 for phosphate (mutant enzyme R176A, at pH 8.0 and 40°C)
Variants: R176A (the mutation results in a significant decrease in the kinetic stability of the enzyme and leads to about 30% decrease in its specific activity. Both the thermal stability and the lifetime of the mutant sharply decrease even at 45°C compared to the wild type enzyme); R176K (the mutation leads to a 2fold increase in its specific activity. An insignificant decrease in the half-inactivation time is observed for the mutant enzyme at 60°C compared to the wild type enzyme); R28K (the mutation leads to a sharp reduction in the specific activity of the enzyme, a decrease in the optimum temperature of the enzyme, and a change in the temperature dependence of its stability compared to the wild type enzyme); R46K (the mutation leads to a sharp reduction in the specific activity of the enzyme, a decrease in the optimum temperature of the enzyme, and a change in the temperature dependence of its stability compared to the wild type enzyme); R89K (the mutation leads to an increase in the thermal stability compared to the wild type enzyme)
Subunits: hexamer
Temperature optimum: 60 °C
Thermal stability: 50-60 °C (the enzyme remains stable after 10 min at 60°C and 4 h at 50°C)
Names used: SUDP

Xiao, X.; Qiu, T.; Cheng, Q.; Wang, W.; Fan, C.; Zuo, F. Uridine phosphorylase-1 promotes cell viability and cell-cycle progression in human epidermal keratinocytes via the glycolytic pathway (2024), Clin. Exp. Pharmacol. Physiol., 51, e13874.
Organisms: Homo sapiens
Protein: UPP1 (Q16831)
Natural substrates and products: uridine + phosphate -> uracil + alpha-D-ribose 1-phosphate
Function: physiological function (the enzyme is significantly activated by the interleukin-6/STAT3 pathway and can modulate glycolysis to regulate cell proliferation and cell-cycle progression in keratinocytes during the development of psoriasis)
Expression: up-regulated (enzyme mRNA expression is positively associated with psoriasis. Interleukin-6 elevates the enzyme expression in HEK cells by activating the STAT3 pathway)
Source tissue: HEK-293 cell; keratinocyte
Names used: UPP1; uridine phosphorylase-1

Huang, Y.T.; Yeh, P.C.; Lan, S.C.; Liu, P.F. Metabolites modulate the functional state of human uridine phosphorylase I (2020), Protein Sci., 29, 2189-2200.
Organisms: Homo sapiens
Protein: UPP1 (Q16831)
Natural substrates and products: uridine + phosphate -> uracil + alpha-D-ribose 1-phosphate
Metals and ions: Mg2+ (5 mM used in assay conditions)
Subunits: homodimer
Stability: elevated levels of ATP decrease the stability of the enzyme leading to the loss of its proper folding and function. ATP interacts with the enzyme through a partially unfolded state and accelerates the rate of enzyme unfolding
Cloning: expressed in Escherichia coli BL21(DE3)pLysS cells
Names used: UP1; UPP1; uridine phosphorylase I